Complex: Vesicular SNARE complex SSO1-SPO20-SNC1
Organism: Saccharomyces cerevisiae S288C
Complex Portal accession: CPX-5464
Also called: Soluble N-ethylmaleimide-sensitive factor (NSF) attachment receptor complex

SNARE complex required for the fusion of post-Golgi secretory vesicles with the pre-spore membrane. Mediates membrane fusion through the spontaneous assembly of four complementary SNARE (soluble N-ethylmaleimide-sensitive factor attachment protein receptors) motifs. SNAREs bind to each other in-trans, that is, with SNAREs anchored in each apposed tethered membrane. The assembly process leads to a tight connection between the linked membranes and initiates membrane fusion. SPO20 induction is sporolation-specific.

Properties: When interacting sets of SNAREs are combined, the SNARE motifs spontaneously associate to form elongated coiled coils of four intertwined, parallel alpha-helices (a SNAREpin), with each helix being provided by a different SNARE motif. The centre of the bundle contains 16 stacked layers of interacting side chains. These layers are largely hydrophobic, except for a central 0 layer that contains three highly conserved glutamine (Q) residues and one highly conserved arginine (R) residue. SNARE motifs are classified into Qa-, Qb-, Qc- and R-SNAREs and the hetero-oligomeric SNARE complexes that drive membrane fusion require that each parallel four-helix bundles is invariant and contains one each of the Qa-, Qb-, Qc- and R-SNAREs. SEC9 provides both Qb and Qc SNAREpin from its N- and C-terminal SNARE domain respectively.

Gene Ontology: Golgi membrane (GO:0000139); ascospore-type prospore assembly (GO:0031321); sporulation (GO:0043934); prospore membrane (GO:0005628); Golgi vesicle fusion to target membrane (GO:0048210); intracellular protein transport (GO:0006886); vesicle fusion (GO:0006906); SNARE complex (GO:0031201)

Components:
SNC1 (Synaptobrevin homolog 1, UniProt P31109)
SSO1 (Protein SSO1, UniProt P32867)
SPO20 (Sporulation-specific protein 20, UniProt Q04359)

Evidence: biological system reconstruction evidence based on paralogy evidence used in manual assertion (ECO:0005546)
References: PMID 10924463, PMID 11839791, PMID 16912714, PMID 24119662, PMID 20521906